SEED subsystem: Asp-tRNA(Asn) transamidation

Functional roles, each with the reactions it catalyses.

Asparaginyl-tRNA synthetase (EC 6.1.1.22)
  rxn13782: (nothing) <=> Protein biosynthesis
Aspartyl-tRNA synthetase (EC 6.1.1.12)
  rxn13782: (nothing) <=> Protein biosynthesis
Aspartyl-tRNA(Asn) amidotransferase subunit A (EC 6.3.5.6)
  rxn13782: (nothing) <=> Protein biosynthesis
Aspartyl-tRNA(Asn) amidotransferase subunit B (EC 6.3.5.6)
  rxn13782: (nothing) <=> Protein biosynthesis
Aspartyl-tRNA(Asn) amidotransferase subunit C (EC 6.3.5.6)
  rxn13782: (nothing) <=> Protein biosynthesis

Class: Protein Metabolism > Protein biosynthesis